Koo2013 - Shear stress induced calcium influx and eNOS activation - Model 1 (BioModels BIOMD0000000464)

Organism: Homo sapiens
Publication: PMID 23708369
Annotated as: GO:0070509, Reactome REACT_12443.3, GO:0006809, GO:0002537

Publication: In silico modeling of shear-stress-induced nitric oxide production in endothelial cells through systems biology. | Koo A, Nordsletten D, Umeton R, Yankama B, Ayyadurai S, García-Cardeña G, Dewey CF Jr | Biophysical journal , 5/ 2013 , Volume 104 , pages: 2295-2306 , PubMed ID: 23708369 | Department of Biological Engineering, Massachusetts Institute of Technology, Cambridge, MA, USA. | Nitric oxide (NO) produced by vascular endothelial cells is a potent vasodilator and an antiinflammatory mediator. Regulating production of endothelial-derived NO is a complex undertaking, involving multiple signaling and genetic pathways that are activated by diverse humoral and biomechanical stimuli. To gain a thorough understanding of the rich diversity of responses observed experimentally, it is necessary to account for an ensemble of these pathways acting simultaneously. In this article, we have assembled four quantitative molecular pathways previously proposed for shear-stress-induced NO production. In these pathways, endothelial NO synthase is activated 1), via calcium release, 2), via phosphorylation reactions, and 3), via enhanced protein expression. To these activation pathways, we have added a fourth, a pathway describing actual NO production from endothelial NO synthase and its various protein partners. These pathways were combined and simulated using CytoSolve, a computational environment for combining independent pathway calculations. The integrated model is able to describe the experimentally observed change in NO production with time after the application of fluid shear stress. This model can also be used to predict the specific effects on the system after interventional pharmacological or genetic changes. Importantly, this model reflects the up-to-date understanding of the NO system, providing a platform upon which information can be aggregated in an additive way.

Compartments: default (size 1) GO:0005576; Cell (size 1) GO:0005623; ER (size 1) GO:0005783

Species
- Ca_ex [default]: symbol s1; ion; initial 1.5e+06; CHEBI:29108; GO:0005576
- Ca_s [ER]: symbol s2; ion; initial 2.83e+06; CHEBI:29108
- Ca_c [Cell]: symbol s3; ion; initial 117.2; CHEBI:29108; GO:0005623
- Ca_B [Cell]: symbol s4; protein; initial 3870; GO:0005623; CHEBI:29108
- s5 [default]: degraded; initial 0
- IP3 [Cell]: symbol s6; protein; initial 0; CHEBI:203600
- s7 [Cell]: degraded; initial 0
- s8 [Cell]: degraded; initial 0
- s9 [Cell]: degraded; initial 0
- s10 [Cell]: degraded; initial 0
- s11 [Cell]: degraded; initial 0
- TimeT [default]: symbol s12; ion; initial 0
- s13 [default]: degraded; initial 0
- Shear Stress [default]: symbol s119; unknown; initial 0

Reactions
1. re1: Ca_B [Cell] => Ca_c [Cell]
   modifiers: Ca_c [Cell], Ca_B [Cell]
   rate = (-k6) * s3 * (B_T - s4) + k7 * s4
2. re4: s5 [default] => Ca_s [ER]
   catalysts: Ca_ex [default]
   modifiers: Ca_s [ER]
   rate = k_CCE * (fracK * Cao / (K3 + Cao) - s2) * (s1 - s2)
3. re5: s7 [Cell] => IP3 [Cell]
   catalysts: Ca_c [Cell], TimeT [default], Shear Stress [default]
   rate = k1 * (R_T - half * R_T * (exp((-s12) / tau_I) + exp((-s12) / tau_II) + (exp((-s12) / tau_I) - exp((-s12) / tau_II)) * (tau_I + tau_II) / (tau_I - tau_II))) * s3 / (K1 + s3)
4. re6: IP3 [Cell] => s8 [Cell]
   modifiers: IP3 [Cell]
   rate = k2 * s6
5. re7: Ca_s [ER] => Ca_c [Cell]
   catalysts: IP3 [Cell]
   modifiers: Ca_c [Cell], Ca_s [ER]
   rate = k3 * k_CICR * s3 / (K_CICR + s3) * (s6 / (K2 + s6))^3 * s2 - k4 * (s3 / (K3 + s3))^2 + k5 * s2 * s2
6. re8: Ca_c [Cell] => s9 [Cell]
   modifiers: Ca_c [Cell]
   rate = dot_Vhi * s3^4 / (K_hi^4 + s3^4)
7. re9: Ca_c [Cell] => s10 [Cell]
   modifiers: Ca_c [Cell]
   rate = dot_Vex * s3 / (K5 + s3)
8. re10: s11 [Cell] => Ca_c [Cell]
   rate = dot_q_inpass
9. re11: s13 [default] => TimeT [default]
   rate = unisec
   with unisec = 1 sub sec
10. re12: Ca_c [Cell] => s9 [Cell]
   modifiers: Ca_c [Cell]
   rate = dot_Vp * s3^2 / (K4^2 + s3^2)

Parameters
R_T = 44000; k1 = 0.0006 sub sec; k2 = 1 inv sec; k3 = 3.32 inv sec; k4 = 2500 sub sec; k5 = 5e-11 inv sec sub; k6 = 0.05 inv sec sub; k7 = 150 inv sec; K1 = 0 substance; K2 = 200 substance; K3 = 150 substance; K4 = 80 substance
K5 = 321 substance; K_hi = 380 substance; k_CICR = 1; K_CICR = 0 substance; k_CCE = 0 inv sec sub; B_T = 120000 substance; dot_Vp = 815 sub sec; dot_Vex = 9165 sub sec; dot_Vhi = 2380 sub sec; dot_q_inpass = 3000 sub sec; Cao = 100 substance; tau_I = 66 substance
tau_II = 0.01 substance; half = 0.5; fracK = 7.07107e+06 substance